Reaction: (S)-2-methyl-3-oxosuccinic acid (MNXM1105739) + L-glutamate (MNXM741173) = 2-oxoglutarate (MNXM1368744) + (2S,3S)-3-methyl-L-aspartate (MNXM1444) + 2 H(+) (MNXM1)
Mass and charge balanced.
Compounds:
- (S)-2-methyl-3-oxosuccinic acid (MNXM1105739; chebi:6885), C5H6O5, charge 0, SMILES C[C@H](C(=O)O)C(=O)C(=O)O
- L-glutamate (MNXM741173; chebi:29985), C5H8NO4, charge -1, SMILES [NH3+][C@@H](CCC(=O)[O-])C(=O)[O-]
- 2-oxoglutarate (MNXM1368744; chebi:16810), C5H4O5, charge -2, SMILES O=C([O-])CCC(=O)C(=O)[O-]
- (2S,3S)-3-methyl-L-aspartate (MNXM1444; chebi:58724), C5H8NO4, charge -1, SMILES C[C@H](C(=O)[O-])[C@H]([NH3+])C(=O)[O-]
- H(+) (MNXM1; mnx:PROTON), H, charge 1, SMILES [H+]

The same reaction in each source database:
- KEGG: L-threo-3-Methylaspartate + 2-Oxoglutarate <=> Methyloxaloacetate + L-Glutamate
- MetaCyc: (2S, 3S)-3-methylaspartate + 2-oxoglutarate => L-glutamate + 2-methyl-3-oxosuccinate
- ModelSEED: 2-Oxoglutarate + L-threo-3-Methylaspartate = L-Glutamate + Methyloxaloacetate

Names: R04269
EC numbers: 2.6.1
Source identifiers: KEGG R04269, MetaCyc RXN-7751, ModelSEED rxn02976
MetaNetX MNXR108773
